Curated chemical-gene interactions, Comparative Toxicogenomics Database
Organism: Mus musculus

Effects on cell and tissue processes:
- [Doxorubicin affects citrate metabolic process] which results in decreased abundance of the compound, in Heart (PMID 36100043)
- [ferrostatin-1 affects response to paracetamol] which results in increased abundance of the compound, in Hepatocytes, Cell Line, Tumor (PMID 34401974)
- [1,3-butadiene affects tricarboxylic acid cycle] which results in increased abundance of the compound, in Lung (PMID 34648870)
- [[Pyridostigmine Bromide co-treated with Permethrin] affects tricarboxylic acid cycle] which results in decreased abundance of the compound, in Brain (PMID 27984134)

Compound: isocitric acid (MeSH C034219)
